EPB41L1: pathway-derived functional interactions
Reactome functional interaction network. Organism: Homo sapiens.

- EPB41L1 is acted on by [activation] NGF, NTRK1, OTOG, OTOGL, STRC.
- EPB41L1 is acted on by [catalysis] CAMK2A, CAMK2B, CAMK2D, CAMK2G.
- EPB41L1 is functionally linked, without direction, to [same complex, shared input] AGAP2.
- EPB41L1 is functionally linked, without direction, to [same complex] CAPZA1, CAPZA2, CAPZB, CASK, CDH23, CIB2, CLIC5, EPB41L3, EPS8, EPS8L2, ESPN, ESPNL, EZR, FSCN2, GRXCR1, GRXCR2, GSN, LHFPL5, MPP1, MSN, MYH9, MYO15A, MYO1C, MYO3A, MYO3B, MYO7A, PCDH15, PJVK, PLS1, RDX, RIPOR2, SPTAN1, SPTBN1, TMC1, TMC2, TMIE, TPRN, TRIOBP, TWF1, TWF2, USH1C, USH1G, WHRN, XIRP2.
- EPB41L1 is functionally linked, without direction, to [shared input] AKAP5, CACNG2, CACNG3, CACNG4, CACNG8, DLG1, DLG4, GRIA1, GRIA3, GRIA4, MDM2, MYO6, PIK3CA, PIK3R1.